Mexiletine
Rattus norvegicus, Comparative Toxicogenomics Database, MeSH D008801

Effects on cell and tissue processes:
- [Mexiletine co-treated with Tetrodotoxin] results in decreased action potential initiation, in Cerebral Cortex, Neurons, Cells, Cultured (PMID 36375636)
- Mexiletine inhibits the reaction [[Copper co-treated with Ascorbic Acid co-treated with Hydrogen Peroxide] results in increased membrane lipid catabolic process], in Microsomes (PMID 10580364)
- Mexiletine inhibits the reaction [[ferrous sulfate co-treated with Ascorbic Acid co-treated with Hydrogen Peroxide] results in increased membrane lipid catabolic process], in Brain (PMID 10580364)
- Mexiletine inhibits the reaction [[ferrous sulfate co-treated with Ascorbic Acid co-treated with Hydrogen Peroxide] results in increased membrane lipid catabolic process], in Microsomes, Liver (PMID 10580364)
- Glyburide inhibits the reaction [Mexiletine promotes the reaction [Cromakalim inhibits the reaction [Phenylephrine results in increased vasoconstriction]]], in Aorta, Thoracic (PMID 10201690)
- Glyburide inhibits the reaction [Mexiletine promotes the reaction [Pinacidil inhibits the reaction [Phenylephrine results in increased vasoconstriction]]], in Aorta, Thoracic (PMID 10201690)
- Mexiletine promotes the reaction [Cromakalim inhibits the reaction [Phenylephrine results in increased vasoconstriction]], in Aorta, Thoracic (PMID 10201690)
- Mexiletine promotes the reaction [Pinacidil inhibits the reaction [Phenylephrine results in increased vasoconstriction]], in Aorta, Thoracic (PMID 10201690)
- 1,3-dihydroxy-4,4,5,5-tetramethyl-2-(4-carboxyphenyl)tetrahydroimidazole inhibits the reaction [Mexiletine promotes the reaction [Nitroprusside results in increased vasodilation]], in Aorta (PMID 12598241)
- Glyburide inhibits the reaction [Mexiletine promotes the reaction [Cromakalim results in increased vasodilation]], in Aorta, Thoracic (PMID 10201690)
- Glyburide inhibits the reaction [Mexiletine promotes the reaction [Pinacidil results in increased vasodilation]], in Aorta, Thoracic (PMID 10201690)
- Mexiletine promotes the reaction [Cromakalim results in increased vasodilation], in Aorta, Thoracic (PMID 10201690)
- Mexiletine promotes the reaction [Cromakalim results in increased vasodilation], in Aorta (PMID 12598241)
- Mexiletine promotes the reaction [Nitroprusside results in increased vasodilation], in Aorta (PMID 12598241)
- Mexiletine promotes the reaction [Pinacidil results in increased vasodilation], in Aorta, Thoracic (PMID 10201690)
